EC 4.1.2.63: 2-hydroxyacyl-CoA lyase

Reaction catalysed:
- a 2-hydroxy-3-methyl fatty acyl-CoA = a 2-methyl-branched fatty aldehyde + formyl-CoA
- an (R)-2-hydroxy-long-chain-fatty acyl-CoA = a long-chain fatty aldehyde + formyl-CoA
Other names: 2-HPCL; 2-hydroxyphytanoyl-CoA lyase
Comments:
- This peroxisomal enzyme, found in animals, is involved in the alpha-oxidation of 3-methyl-branched fatty acids like phytanic acid and the shortening of 2-hydroxy long-chain fatty acids.
- Formerly EC 4.1.2.n2.
Class: Lyases (EC 4.-.-.-) > Carbon-carbon lyases (EC 4.1.-.-) > Aldehyde-lyases (EC 4.1.2.-)
Rhea reactions: 2-hydroxyphytanoyl-CoA = 2,6,10,14-tetramethylpentadecanal + formyl-CoA (RHEA:25355); a 2-hydroxy-3-methyl fatty acyl-CoA = a 2-methyl-branched fatty aldehyde + formyl-CoA (RHEA:25375); 2-hydroxy-3-methylhexadecanoyl-CoA = 2-methylpentadecanal + formyl-CoA (RHEA:25379); an (R)-2-hydroxy-long-chain-fatty acyl-CoA = a long-chain fatty aldehyde + formyl-CoA (RHEA:67444)
Cofactors recorded on its proteins: Mg(2+) (8), thiamine diphosphate (8)
Pathways recorded on its proteins:
- Lipid metabolism; fatty acid metabolism (3)

Swiss-Prot proteins (8 in 8 organisms):
- Arabidopsis thaliana (Mouse-ear cress): HACL (Q9LF46)
- Dictyostelium discoideum (Social amoeba): hacl1 (Q54DA9)
- Homo sapiens (Human): HACL1 (Q9UJ83)
- Mus musculus (Mouse): Hacl1 (Q9QXE0)
- Oryza sativa subsp. japonica (Rice): Os01g0505400 (Q0JMH0)
- Rattus norvegicus (Rat): Hacl1 (Q8CHM7)
- Saccharomyces cerevisiae (strain ATCC 204508 / S288c) (Baker's yeast): PXP1 (P39994)
- Schizosaccharomyces pombe (strain 972 / ATCC 24843) (Fission yeast): hac1 (Q9Y7M1)
